Calcium Channel A2D1 Subunit: Interactional Targets in Primary Sensory Neurons and Role in Neuropathic Pain
The Calcium Channel α2δ1 Subunit: Interactional Targets in Primary Sensory Neurons and Role in Neuropathic Pain. Wenqiang Cui, et al. Front Cell Neurosci. 2021;15:699731. PMC8514986, F4

The concentration of intracellular Ca2+ is elevated by TSP4 via binding to Cavα2δ1 and activating the downstream PKC signaling pathway when nerve is injured. Once nerve is damaged, TSP4 first binds with the Cavα2δ1 and mediates Ca2+ influx, and then induces the phosphorylation of PKC. The p-PKC decreases the function of endoplasmic reticulum (ER) Ca2+-ATPase and inhibits Ca2+ entering into ER. Meanwhile, p-PKC activates IP3R and allows Ca2+ flowing out of ER. It results in the downregulation of ER Ca2+ concentration which induces the opening of store-operated calcium channel. These processes successfully cause the influx of Ca2+ and the upregulation of intracytoplasmic Ca2+. Finally, the intracellular Ca2+ further activates primary sensory neurons, which leads to the formation of peripheral sensitization.
